Organism: Prochlorococcus marinus (strain MIT 9215)

Sub-pathway: L-leucine from 3-methyl-2-oxobutanoate
Step 1 of 4: 2-isopropylmalate synthase, gene leuA (P9215_12011), UniProt A8G5D5, EC 2.3.3.13
  3-methyl-2-oxobutanoate + acetyl-CoA + H2O = (2S)-2-isopropylmalate + CoA + H(+) [RHEA:21524]
  Cofactors: Mn(2+)
  Location: Cytoplasm
  Evidence for the pathway: by sequence model
Step 2 of 4: 3-isopropylmalate dehydratase large subunit, gene leuC (P9215_02801), UniProt A8G2R6, EC 4.2.1.33
  (2R,3S)-3-isopropylmalate = (2S)-2-isopropylmalate [RHEA:32287]
  Cofactors: [4Fe-4S] cluster
  Evidence for the pathway: by sequence model

Pathway: L-leucine biosynthesis (amino-acid biosynthesis) in Prochlorococcus marinus (strain MIT 9215).
